phosphoramidon
organism not stated, Comparative Toxicogenomics Database, MeSH C008890

Phosphoramidon results in decreased activity of protein:
- ECE1 (PMID 11145282)
- MME (PMID 10070497)
